Organism: Mus musculus
Source: miRTarBase
Content: experimentally tested microRNA to target interactions; genes are those of the organism named

Weak evidence from HITS-CLIP, PMID 19536157 (1):
- Kcnj2 (potassium inwardly-rectifying channel, subfamily J, member 2)

Weak evidence from HITS-CLIP, PMID 21258322 (5):
- Hgh1 (HGH1 cochaparone)
- Nwd1 (NACHT and WD repeat domain containing 1)
- Wdr89 (WD repeat domain 89)
- Zfp488 (zinc finger protein 488)
- Zfp583 (zinc finger protein 583)

Weak evidence from HITS-CLIP, PMID 23142080 (3):
Sumf1, Clcn3, Frem2

Weak evidence from HITS-CLIP, PMID 23597149 (2):
L1cam, Slc1a2

Weak evidence from HITS-CLIP, PMID 25083871 (6):
- Lmx1a (LIM homeobox transcription factor 1 alpha)
- Msi2 (musashi RNA-binding protein 2)
- Pcdh15 (protocadherin 15)
- Rc3h1 (RING CCCH (C3H) domains 1)
- Txnrd1 (thioredoxin reductase 1)
- Zfp319 (zinc finger protein 319)

microRNA: mmu-miR-488-3p
